Decrease, Sonic Hedgehog second messenger production leads to Decrease, Cell proliferation
Key event relationship 2732, AOP-Wiki
Upstream event: Decrease, Sonic Hedgehog second messenger production
Downstream event: Decrease, Cell proliferation

Taxa (evidence): mouse, chicken
Life stages: Embryo (high)
Sex: Unspecific

Part of:
- Antagonism of Smoothened receptor leading to orofacial clefting (AOP 460)
- Decrease, GLI1/2 target gene expression leads to orofacial clefting (AOP 491)

Description:
SHH is a mitogen that regulates cell proliferation during development. SHH regulation of proliferation works at least in part through regulation of cyclin D1 (ccnd 1) and cyclin D2 (Ccnd 2) (Kenney and Rowitch 2000, Ishibashi and McMahon 2002, Lobjois, Benazeraf et al. 2004, Mill, Mo et al. 2005, Hu, Mo et al. 2006). The regulation of ccnd 1 and ccnd 2 by SHH is not fully understood but is believed to be in part by regulation via SHH signaling and its signaling to SHH secondary messengers, namely the fibroblast growth factor family and GLI. GLI1 has been shown to directly bind and regulate ccnd1 and ccnd2 (Yoon, Kita et al. 2002). This signaling is largely comprised of a network between bone morphogenic protein (BMP), Fibroblast growth factor (Fgf), and SHH (SHH) (Zhang, Song et al. 2002, Rice, Spencer-Dene et al. 2004). The SHH signaling cascade results in the expression of secondary messengers. Proper Msx1 activity in the mesenchyme is required for the expression of SHH in the overlying epithelium (Zhang, Song et al. 2002). Maintenance of SHH expression in the epithelium is believed to be dependent on Fgf10 expression in the mesenchyme and its’ signaling through Fgfr2b in the epithelium (Rice, Spencer-Dene et al. 2004).

Evidence collection:
Pubmed was used as the primary database for evidence collection. Searches are organized by the date and search terms used in the supplementary table. Search results were initially screened through review of the title and abstract for potential for data relating SHH signaling and secondary messengers and SHH cellular proliferation. Each selected publication and its’ data were then examined to determine if support or lack thereof existed for this KER. Papers that did not show any data relating to this KER were discarded. The search terms used are organized below in Table 1.
Table 1: KER 2732 literature search

Weight of evidence:
-

Biological plausibility:
The SHH pathway is well known to be associated with cellular proliferation. There is a high biological probability that this proliferation results through regulation of SHH secondary messengers.

Empirical evidence:
- In vitro
- Mouse cerebellar granule cells exposed to cycloheximide and SHH did not promote upregulation of ccnd 1, ccnd 2, or ccn3 mRNA. This supports that there is a protein intermediate between the SHH pathway and regulation of the G1 cyclins(Kenney and Rowitch 2000).
-
- In vivo
o In mouse palate explants application of SHH was found to induce proliferation in the palatal mesenchyme as measured by BrdU (Rice, Spencer-Dene et al. 2004).
o In CD-1 WT and MSX-1-/-, SHH soaked beads were able to induce proliferation in palatal mesenchyme explants at 24hr but not after 8hr suggesting the induction of proliferation is through an indirect mechanism (Zhang, Song et al. 2002).
o IHC staining for Ccnd-1 and Ccnd-2 in Osr2-IresCre Smoc/c (SHH inactive) and control embryos was used to determine if expression patterns differed between the mesenchyme and epithelium in mutants. Expression for both Ccnd-1 and Ccnd-2 was found to be reduced in the mesenchyme for mutants. mRNA was found to be reduced for both Ccnd-1 and Ccnd-2 in the palatal mesenchyme (Lan and Jiang 2009).
o In Osr2-IresCre;Smoc/c (SHH pathway inactive) mutant mice Fgf10 mRNA was found to be significantly reduced in the anterior palatal mesenchyme. The expression of Fgf10 correlated with a downregulation of PTCH1 (Lan and Jiang 2009).
o SHH expression is reduced in the palatal epithelium of both Fgf10-/- and Fgfr2b -/- mutants. Exogenous Fgf10 induced SHH in WT palatal epithelium (Rice, Spencer-Dene et al. 2004).
o Decreased proliferation correlating with downregulation of GLI1 and PTCH1 was found in E10.25 mouse embryos treated with cyclopamine (Everson, Fink et al. 2017).

Uncertainties and inconsistencies:
The relationship between a decrease is SHH secondary messenger production and a decrease in cellular proliferation is plausible and data is shown that supports a decrease in ccnd 1 and 2 in correlation with the Fgf and SHH pathways. Further studies are needed to further out understanding of the regulation of proliferation by SHH.

Quantitative understanding:
The quantitative understanding of this relationship is low. No studies were found to exist to address dose response or time-scale data. Further work is needed to address these questions and create a better understanding of this relationship.

Taxonomic applicability:
The relationship between a decrease in SHH secondary messengers and a decrease in cellular proliferation translocation has been demonstrated in both mouse and chick models. The relationship is biologically plausible in human, but to date no specific experiments have addressed this question.

References:
Alappat, S. R., Z. Zhang, K. Suzuki, X. Zhang, H. Liu, R. Jiang, G. Yamada and Y. Chen (2005). "The cellular and molecular etiology of the cleft secondary palate in Fgf10 mutant mice." Dev Biol 277(1): 102-113.
Carballo, G. B., J. R. Honorato, G. P. F. de Lopes and T. C. L. d. S. e. Spohr (2018). "A highlight on Sonic hedgehog pathway." Cell Communication and Signaling 16(1): 11.
Everson, J. L., D. M. Fink, J. W. Yoon, E. J. Leslie, H. W. Kietzman, L. J. Ansen-Wilson, H. M. Chung, D. O. Walterhouse, M. L. Marazita and R. J. Lipinski (2017). "Sonic hedgehog regulation of Foxf2 promotes cranial neural crest mesenchyme proliferation and is disrupted in cleft lip morphogenesis." Development 144(11): 2082-2091.
Hu, M. C., R. Mo, S. Bhella, C. W. Wilson, P. T. Chuang, C. C. Hui and N. D. Rosenblum (2006). "GLI3-dependent transcriptional repression of Gli1, Gli2 and kidney patterning genes disrupts renal morphogenesis." Development 133(3): 569-578.
Ishibashi, M. and A. P. McMahon (2002). "A sonic hedgehog-dependent signaling relay regulates growth of diencephalic and mesencephalic primordia in the early mouse embryo." Development 129(20): 4807-4819.
Kenney, A. M. and D. H. Rowitch (2000). "Sonic hedgehog promotes G(1) cyclin expression and sustained cell cycle progression in mammalian neuronal precursors." Mol Cell Biol 20(23): 9055-9067.
Lan, Y. and R. Jiang (2009). "Sonic hedgehog signaling regulates reciprocal epithelial-mesenchymal interactions controlling palatal outgrowth." Development 136(8): 1387-1396.
Lobjois, V., B. Benazeraf, N. Bertrand, F. Medevielle and F. Pituello (2004). "Specific regulation of cyclins D1 and D2 by FGF and Shh signaling coordinates cell cycle progression, patterning, and differentiation during early steps of spinal cord development." Dev Biol 273(2): 195-209.
Mill, P., R. Mo, M. C. Hu, L. Dagnino, N. D. Rosenblum and C. C. Hui (2005). "Shh controls epithelial proliferation via independent pathways that converge on N-Myc." Dev Cell 9(2): 293-303.
Ohuchi, H., T. Nakagawa, A. Yamamoto, A. Araga, T. Ohata, Y. Ishimaru, H. Yoshioka, T. Kuwana, T. Nohno, M. Yamasaki, N. Itoh and S. Noji (1997). "The mesenchymal factor, FGF10, initiates and maintains the outgrowth of the chick limb bud through interaction with FGF8, an apical ectodermal factor." Development 124(11): 2235-2244.
Rice, R., B. Spencer-Dene, E. C. Connor, A. Gritli-Linde, A. P. McMahon, C. Dickson, I. Thesleff and D. P. Rice (2004). "Disruption of Fgf10/Fgfr2b-coordinated epithelial-mesenchymal interactions causes cleft palate." J Clin Invest 113(12): 1692-1700.
Yoon, J. W., Y. Kita, D. J. Frank, R. R. Majewski, B. A. Konicek, M. A. Nobrega, H. Jacob, D. Walterhouse and P. Iannaccone (2002). "Gene expression profiling leads to identification of GLI1-binding elements in target genes and a role for multiple downstream pathways in GLI1-induced cell transformation." J Biol Chem 277(7): 5548-5555.
Zhang, Z., Y. Song, X. Zhao, X. Zhang, C. Fermin and Y. Chen (2002). "Rescue of cleft palate in Msx1-deficient mice by transgenic Bmp4 reveals a network of BMP and Shh signaling in the regulation of mammalian palatogenesis." Development 129(17): 4135-4146.